N-(2-aminoethyl)glycine
Homo sapiens, Comparative Toxicogenomics Database, MeSH C028791

Effects on cell and tissue processes:
- N-(2-aminoethyl)glycine results in increased negative regulation of cell population proliferation, in Neural Stem Cells, Cell Line, Tumor (PMID 28634653)
